Mastic Resin
Rattus norvegicus, Comparative Toxicogenomics Database, MeSH D000069997

Interactions in context:
- [Mastic Resin co-treated with Diethylnitrosamine] results in increased expression of ALDH1A1 mRNA (PMID 18977376)
- [Mastic Resin co-treated with Diethylnitrosamine] results in decreased expression of ALDH1A3 mRNA (PMID 18977376)
- [Mastic Resin co-treated with Diethylnitrosamine] results in increased expression of CYP1A1 mRNA (PMID 18977376)
- [Mastic Resin co-treated with Diethylnitrosamine] results in increased expression of CYP2B2 mRNA (PMID 18977376)
- [Mastic Resin co-treated with Diethylnitrosamine] results in increased expression of CYP3A11 mRNA (PMID 18977376)
- [Mastic Resin co-treated with Diethylnitrosamine] results in increased expression of CYP3A23-3A1 mRNA (PMID 18977376)
- [Mastic Resin co-treated with Diethylnitrosamine] results in decreased expression of CYP4B1 mRNA (PMID 18977376)
- [Mastic Resin co-treated with Diethylnitrosamine] results in increased expression of GPX2 mRNA (PMID 18977376)
- [Mastic Resin co-treated with Diethylnitrosamine] results in increased expression of GSTA2 mRNA (PMID 18977376)
- [Mastic Resin co-treated with Diethylnitrosamine] results in decreased expression of HMOX1 mRNA (PMID 18977376)
- [Mastic Resin co-treated with Diethylnitrosamine] results in decreased expression of IGF1R mRNA (PMID 18977376)
- [Mastic Resin co-treated with Diethylnitrosamine] results in decreased expression of MAPK14 mRNA (PMID 18977376)
- [Mastic Resin co-treated with Diethylnitrosamine] results in decreased expression of MAPK3 mRNA (PMID 18977376)
- [Mastic Resin co-treated with Diethylnitrosamine] results in decreased expression of OGG1 mRNA (PMID 18977376)
- [Mastic Resin co-treated with Diethylnitrosamine] results in increased expression of UGT1A1 mRNA (PMID 18977376)
- [Mastic Resin co-treated with Diethylnitrosamine] results in decreased expression of VEGFA mRNA (PMID 18977376)
- [Mastic Resin co-treated with Diethylnitrosamine] results in decreased expression of VEGFB mRNA (PMID 18977376)
